Pathway figure: MAPK pathways regulating invasive-filamentous and mating developments
Paper: Activation of the Kss1 Invasive-Filamentous Growth Pathway Induces Ty1 Transcription and Retrotransposition in Saccharomyces cerevisiae. Antonin Morillon, et al. Mol Cell Biol. 2000 Aug;20(15):5766-5776. PMC86054, FIG. 1
Automatic matches of the figure's words to Homo sapiens gene names (unchecked): FRZB, MAPK14, MAPK1, MAPK3, MAPK8, MAPK11, MAPK9, MAPK10, MAPK13, MAPK12, MAP2K1, MAP2K2, MAP3K1, PAK2, PAK3, PAK6, PAK5, PAK4, PAK1, SRF, STK24

Caption: MAPK pathways regulating invasive-filamentous and mating developments. The invasive-filamentous pathway is depicted on the left, and the mating pathway is shown on the right. Ste5 binds Ste11, Ste7, and Fus3 proteins and is required for pheromone-induced signaling (). FRE, filamentation- and invasion-responsive element; PRE, pheromone-responsive element; Pbox, Mcm1 binding site. In the invasive-filamentous pathway, Ste12 binds to FRE cooperatively with Tec1. Ste12 acts in the mating pathway by binding to DNA as a homomultimer or as a heteromultimer with Mcm1.
